Putrescine biosynthesis via agmatine pathway in Pseudomonas aeruginosa (strain ATCC 15692 / DSM 22644 / CIP 104116 / JCM 14847 / LMG 12228 / 1C / PRS 101 / PAO1)

Class: Amine and polyamine biosynthesis

Sub-pathway: N-carbamoylputrescine from agmatine
Step 1 of 1: Agmatine deiminase, gene aguA (PA0292), UniProt Q9I6J9, EC 3.5.3.12
  agmatine + H2O = N-carbamoylputrescine + NH4(+) [RHEA:18037] PMID:11673419
  Function: Mediates the hydrolysis of agmatine into N-carbamoylputrescine in the arginine decarboxylase (ADC) pathway of putrescine biosynthesis, a basic polyamine.
